Module: Anoxygenic photosynthesis in green nonsulfur bacteria
KEGG module M00613
Class: Signature modules > Module set > Metabolic capacity

## Required orthologs, block by block
1) Anoxygenic photosystem II (M00597)
2) 3-Hydroxypropionate bi-cycle (M00376)

## Logical definition
M00597 M00376
